HMGB1 (Homo sapiens): relations recorded in Comparative Toxicogenomics Database
This database curates links between chemicals and genes. Its gene-to-gene pairs are inferred by rule, often only because both genes are linked to the same chemical, so the cited papers may not show a direct effect.

HMGB1 changes the state of BID; IL1B; IL6; JUN; MAPK1; MAPK3; NFKBIA; TNF.
HMGB1 controls expression of ACTA2; AGER; ATG5; CCL2 [PMID 22014880, 35550411]; CFTR; CXCL5 [PMID 35550411]; CXCL8 [PMID 22014880]; FN1; HSPB1 [PMID 30742880]; ICAM1 [PMID 28294475]; IL1B [PMID 35550411]; IL6 [PMID 22014880]; PLA2G2A; PTGS2; RELA; SELE; STAT3 [PMID 35550411]; TGFB1; TLR2; TLR4 [PMID 22014880]; TNF; VCAM1 [PMID 28294475].
HMGB1 has its expression controlled by AIM2 [PMID 33689708]; GLO1 [PMID 19833897]; GSDME [PMID 33689708]; HMOX1 [PMID 20110250]; IL1B; JUN [PMID 19833897]; SOD2 [PMID 19833897]; TGFB1; TP53 [PMID 15016801, 19363521]; UCP1 [PMID 19833897].
HMGB1 has its state changed by ABCB1 [PMID 15861398, 27807322]; ABCC1 [PMID 12018890, 23052202, 27807322]; ABCG2 [PMID 19232821, 27807322]; AGL [PMID 19833897, 24700805]; AHR [PMID 8738555, 19833897]; AKR1B1 [PMID 27807322, 37257577]; AKR1C3 [PMID 17513788, 21910479]; AKR7A2 [PMID 17513788, 21910479]; ALB [PMID 11961005, 17513788]; ALOX5 [PMID 10698703, 17513788]; AOC3 [PMID 16081681, 17513788]; APP [PMID 12192006, 17513788, 24276282]; AQP7 [PMID 11972053, 32406909]; AQP9 [PMID 11972053, 15336539, 16968895, 19100828, 19341753, 23563754 and 3 more]; AS3MT [PMID 28537708, 32406909]; ATP7A [PMID 17513788, 29058724]; CAT [PMID 7491977, 9825118, 11297530, 11641398, 17513788, 18930813 and 7 more]; CSF2 [PMID 17513788, 37871686]; CSF3 [PMID 22940758, 27807322]; CTSL [PMID 23968587, 32406909]; CYP1A1 [PMID 17513788, 25061110]; CYP1A2 [PMID 17513788, 25061110]; CYP2C9 [PMID 17513788, 25061110]; CYP2D6 [PMID 17513788, 25061110]; CYP2E1 [PMID 17513788, 25061110].
HMGB1 has its state changed by CYP3A4 [PMID 17513788, 25061110]; CYP4A11 [PMID 17513788, 25061110]; DCXR [PMID 17513788, 28595002]; DEK [PMID 19833897, 28558019]; ESR1 [PMID 19833897, 31520823]; FAM66C [PMID 19833897, 34418280]; FGF21 [PMID 15902306, 19833897]; G3BP1 [PMID 19833897, 35945655]; GLO1 [PMID 19833897]; GPX1 [PMID 8824885, 17513788]; GSTO1 [PMID 16930657, 32406909]; HNF1B [PMID 19833897, 32623698]; HTN3 [PMID 17513788, 18975018]; IAPP [PMID 17513788, 23793354]; IFNG [PMID 17513788, 24518246]; IGF1 [PMID 17513788, 19833897, 22843358, 29330302]; IL13 [PMID 17513788, 24518246]; IL1B [PMID 10802230, 17513788]; INS [PMID 3511099, 7956951, 8725009, 8895337, 9589670, 11162573 and 22 more]; KCND2 [PMID 19833897, 34418280]; LPL [PMID 19833897, 20628023]; MIR23B [PMID 19833897, 34418280]; MPO [PMID 25531135, 28444390]; NAT2 [PMID 19833897]; NFATC4 [PMID 34474091].
HMGB1 has its state changed by NFE2L2 [PMID 30853489]; NLRP3 [PMID 23937860]; NQO1 [PMID 9343371, 15044633, 17513788]; NR0B2 [PMID 19833897, 22062806]; NR1I2 [PMID 19833897, 24204015, 26616219]; NUPR1 [PMID 16822955, 19833897]; OGA; PARP1 [PMID 25517228]; PKM [PMID 19833897, 22574221]; PNP [PMID 12928150, 19248796, 32406909]; PON2 [PMID 16185677, 19833897]; POR [PMID 17513788, 20561902, 21215309, 25061110, 27558805, 29058724]; PPARA [PMID 19833897, 20404010]; PPARG [PMID 19833897, 32623698]; PRDX1 [PMID 17513788]; PRKCD [PMID 17513788, 25523949]; PRNP [PMID 17112476, 17513788]; RBP4 [PMID 19833897, 31228551]; RETN [PMID 14671216, 19833897]; RNASEL [PMID 19833897, 24651439]; SGK2 [PMID 19833897, 24204015]; SIRT3 [PMID 30502394]; SIRT6 [PMID 17513788, 36356655]; SLC19A3 [PMID 25412314, 26528626]; SLC22A1 [PMID 25106415, 25412314].
HMGB1 has its state changed by SLC22A2 [PMID 19740083, 24001450, 25412314, 32305507]; SLC22A3 [PMID 21697722, 23562376, 25412314]; SLC22A4 [PMID 27807322, 37453608]; SLC22A5 [PMID 27807322, 37453608]; SLC29A4 [PMID 27807322, 37453608]; SLC2A1 [PMID 17064664, 19833897, 21265952, 23615963, 27807322]; SLC31A1 [PMID 25594011, 25806124]; SLC45A4 [PMID 17513788, 29058724]; SLC47A1 [PMID 19172157, 22419765, 24001450, 25412314, 27871888]; SLC47A2 [PMID 22419765, 24001450, 25412314, 27871888]; SLC5A1 [PMID 19833897, 23927891]; SLC9A1 [PMID 27807322]; SLCO1B1 [PMID 16479312, 32406909]; SNCA [PMID 17513788]; SOD1 [PMID 8824885, 17513788]; SOD2 [PMID 10464329, 11297530, 12538496, 16162655, 16910777, 17513788 and 5 more]; TNF [PMID 7534305, 7956951, 9374527, 10802230, 12723939, 17513788 and 5 more]; VEGFA [PMID 17513788, 31162603]; YWHAZ [PMID 19833897, 35945655].
HMGB1 is affected by (-)-epigallocatechin 3-gallate [PMID 22079256]; 17beta-estradiol [PMID 16514628, 23373633]; 17beta-hydroxy-17-methylestra-4,9,11-trien-3-one [PMID 17152098]; 3,4-dihydroxybenzaldehyde [PMID 25582705]; 5-aza-2'-deoxycytidine [PMID 19363521, 23300844]; 5-fluorouracil; 6-chloro-2,3,4,9-tetrahydro-1H-carbazole-1-carboxamide [PMID 37436145]; Arsenic Trioxide [PMID 25258189, 27807322, 37166470]; Bisphenol B [PMID 34186270]; CD437 [PMID 12958071]; CGP 52608 [PMID 28238834]; Copper [PMID 20971185]; Corynoxine B [PMID 30578841]; Dasatinib [PMID 30086328]; Enterolactone [PMID 19167446]; Erionite [PMID 23937860]; Glucose [PMID 19833897]; Glyphosate [PMID 31295307]; L-ascorbic acid [PMID 26424790]; N(alpha)-methyl-L-tryptophan [PMID 31054353]; N-acetyl-L-cysteine [PMID 26079697, 30977640, 36055550]; N-methyl-N'-nitro-N-nitrosoguanidine [PMID 12634122, 35103375]; Resveratrol [PMID 19167446, 23557933]; Selenium [PMID 19244175]; Vincristine [PMID 27807322].
HMGB1 is affected by Vitamin E [PMID 19244175]; acetylsalicylic acid [PMID 34755645]; acrolein [PMID 36055550]; acteoside [PMID 33522686]; afimoxifene [PMID 16514628]; aflatoxin B1 [PMID 27153756]; all-trans-retinoic acid [PMID 21617575]; alpha-mangostin [PMID 30502394]; anion [PMID 30629986]; apigenin [PMID 36055550]; apocynin [PMID 26079697]; aristolochic acid A [PMID 33212167]; arsenite(3-) [PMID 32406909]; artenimol [PMID 33689708]; benzene [PMID 33064461]; benzo[a]pyrene [PMID 27901495]; benzo[a]pyrene diol epoxide I [PMID 37436145]; bisphenol A [PMID 25181051, 29275510, 30903817, 34186270]; caffeine [PMID 31195006, 35688186]; calcitriol [PMID 21592394, 32147540]; calycosin [PMID 24455688]; carbamazepine [PMID 24752500]; cisplatin [PMID 23300844, 25806124]; cobalt dichloride [PMID 19376846]; copper(II) sulfate [PMID 19549813].
HMGB1 is affected by coumestrol [PMID 19167446]; crocidolite asbestos [PMID 20616036, 23937860, 24160326]; cyclosporin A [PMID 25562108]; cytarabine [PMID 27807322]; dexamethasone [PMID 26424790]; dibenziodolium [PMID 30502394]; diclofenac [PMID 24752500]; dicrotophos [PMID 28302478]; dienogest [PMID 22014880]; dimethylarsinous acid [PMID 20886546]; dioxygen [PMID 28294475, 31629700]; doxorubicin [PMID 27807322]; enzyme inhibitor [PMID 23301498]; ethanol [PMID 26079697, 30853489, 34474091]; ethyl methanesulfonate [PMID 23649840]; etoposide [PMID 27807322]; flucloxacillin [PMID 28444390]; fulvestrant [PMID 16514628]; gallic acid [PMID 30853489, 34408198]; gefitinib [PMID 33132241]; glycerol 2-phosphate [PMID 26424790]; hydrogen peroxide [PMID 17513788, 20044591, 20616036, 22246807, 27413111]; ibuprofen [PMID 34755645]; indometacin [PMID 34755645]; indoprofen [PMID 34755645].
HMGB1 is affected by ionomycin [PMID 15477007, 25613284]; isoquinoline-1,5-diol [PMID 25517228]; isovitexin 8-C-beta-glucoside [PMID 26243020]; ivermectin [PMID 32959892]; kaempferol 3-O-beta-D-glucosyl-(1->2)-beta-D-glucoside [PMID 22178603]; licoricidin [PMID 37013980]; lipopolysaccharide [PMID 20699433, 21288974, 21617575, 22178603, 22386814, 22429818 and 7 more]; luteolin 7-O-neohesperidoside [PMID 26243020]; lycopene [PMID 22429818]; manganese(II) chloride [PMID 30578841]; meloxicam [PMID 34755645]; metformin [PMID 25412314]; methyl methanesulfonate [PMID 23649840]; methylparaben [PMID 31745603]; nitrososulfamethoxazole [PMID 28444390]; o-anisidine [PMID 28089782]; oleanolic acid [PMID 22386814]; pentachlorophenol [PMID 35550411]; perfluorooctanoic acid [PMID 36326898]; phorbol 13-acetate 12-myristate [PMID 15477007, 25613284]; poly(I:C) [PMID 34755645]; polymyxin B2 [PMID 22014880]; potassium chromate [PMID 22079256]; potassium nitrate [PMID 15878651]; progesterone [PMID 22014880].
HMGB1 is affected by pterostilbene; pyrrolidine dithiocarbamate [PMID 15477007]; quercetin [PMID 21632981]; raloxifene hydrochloride [PMID 16514628]; ribonucleotide; simvastatin [PMID 25412314]; sodium arsenite [PMID 33939924]; sorafenib [PMID 33271325]; sulforaphane [PMID 31838189]; sunitinib [PMID 31533062]; taurine [PMID 16579726]; tert-butyl hydroperoxide [PMID 28063877, 29111459]; testosterone [PMID 21592394]; thimerosal [PMID 27188386]; uranium atom [PMID 15672453]; valproic acid [PMID 15901671, 28001369, 29154799].
HMGB1 is in a complex with BECN1; CAPRIN1; G3BP1; HSPA1A; JUN; LY96; RORA; SNCA; TLR4; TP53.